Reaction: diphosphate (MNXM11) + AMP (MNXM728294) + Phthiocerol precursor bound coenzyme A (MNXM92591) = ATP (MNXM3) + Phthiocerol precursor (MNXM5898) + CoA (MNXM727276)
Not balanced or not checked.
Compounds:
- diphosphate (MNXM11; chebi:33019), HO7P2, charge -3, SMILES [H]OP(=O)([O-])OP(=O)([O-])[O-]
- AMP (MNXM728294; chebi:456215), C10H12N5O7P, charge -2, SMILES NC1=NC=NC2=C1N=CN2[C@@H]1O[C@H](COP(=O)([O-])[O-])[C@@H](O)[C@H]1O
- Phthiocerol precursor bound coenzyme A (MNXM92591; biggM:prephthcoa)
- ATP (MNXM3; chebi:30616), C10H12N5O13P3, charge -4, SMILES NC1=NC=NC2=C1N=CN2[C@@H]1O[C@H](COP(=O)([O-])OP(=O)([O-])OP(=O)([O-])[O-])[C@@H](O)[C@H]1O
- Phthiocerol precursor (MNXM5898; biggM:prephth)
- CoA (MNXM727276; chebi:57287), C21H32N7O16P3S, charge -4, SMILES CC(C)(COP(=O)([O-])OP(=O)([O-])OC[C@H]1O[C@@H](N2C=NC3=C2N=CN=C3N)[C@H](O)[C@@H]1OP(=O)([O-])[O-])[C@@H](O)C(=O)NCCC(=O)NCCS

The same reaction in each source database:
- BiGG: AMP C10H12N5O7P + Diphosphate + Phthiocerol precursor bound coenzyme A = ATP C10H12N5O13P3 + Coenzyme A + Phthiocerol precursor
- ModelSEED: ATP + CoA + phthiocerol precursor = PPi + AMP + phthiocerol precursor bound coenzyme A

Names: fatty-acid--CoA ligase (phthiocerol precursor); FACOALPREPH

Source identifiers: BiGG FACOALPREPH, ModelSEED rxn10688
MetaNetX MNXR99208
